OptFlux repository model iMA871: Galactose/Galactitol metabolism
Organism: an organism that the file does not name
7 reactions and 12 genes.

reaction | equation | compartment | EC | gene rule | PMID
Phosphoglucomutase | alpha-D-Glucose 6-phosphate_C6H13O9P ⇌ alpha-D-Glucose 1-phosphate_C6H13O9P | cytoplasm | 5.4.2.2 | g55590 | -
UTP-glucose-1-phosphate uridylyltransferase (UDP glucose pyrophosphorylase) | alpha-D-Glucose 1-phosphate_C6H13O9P + UTP_C9H15N2O15P3 → UDP-glucose_C15H24N2O17P2 + Pyrophosphate_H4O7P2 | cytoplasm | 2.7.7.9 | g212837 | -
UTP-hexose-1-phosphate uridylyltransferase (UDP-galactose pyrophosphorylase) | alpha-D-Galactose 1-phosphate_C6H13O9P + UTP_C9H15N2O15P3 ⇌ UDP-galactose + Pyrophosphate_H4O7P2 | cytoplasm | 2.7.7.10 | g174413 | -
UDPglucose 4-epimerase | UDP-galactose ⇌ UDP-glucose_C15H24N2O17P2 | cytoplasm | 5.1.3.2 | ((((g55278 or g35645) or g175089) or g135865) or g45989) or g56583 | -
UDP-glucose-hexose-1-phosphate uridylyltransferase | alpha-D-Galactose 1-phosphate_C6H13O9P + UDP-glucose_C15H24N2O17P2 ⇌ UDP-galactose + alpha-D-Glucose 1-phosphate_C6H13O9P | cytoplasm | 2.7.7.12 | g174413 | -
Aldehyde reductase (Polyol dehydrogenase (NADP+)) | NADP(+)_C21H28N7O17P3 + Galactitol_C6H14O6 ⇌ NADPH_C21H30N7O17P3 + D-Galactose_C6H12O6 | cytoplasm | 1.1.1.21 | g46249 or g53686 | -
Galactokinase | ATP_C10H16N5O13P3 + D-Galactose_C6H12O6 → alpha-D-Galactose 1-phosphate_C6H13O9P + ADP_C10H15N5O10P2 | cytoplasm | 2.7.1.6 | g56431 | -

Genes: g212837, g55590, g174413, g55278, g35645, g175089, g135865, g45989, g56583, g56431, g46249, g53686